Caption: Arabidopsis phytochrome chromophore.(A) The biosynthesis pathway of Arabidopsis phytochrome chromophore. Image adapted from Kohchi et al. ().(B) Red (R) light triggers a “Z” to “E” isomerization in the C15–C16 double bond between the C and D rings of the linear tetrapyrrole (upper panel), which is accompanied by rearrangement of the apoprotein backbone (lower panel; adapted from ). This results in the photoconversion of phytochromes from the Pr form to the Pfr form. Please note that the chromophore ring A rather than D is rotated during photoconversion according to a recent NMR analysis (). The discrepancy needs to be resolved in future studies. Far-red (FR) light converts the Pfr form back to the Pr form.Upper panel image reprinted from Bae and Choi () with permission, from the Annual Review of Plant Biology, Volume 59 © 2008 by Annual Reviews (www.annualreviews.org).
Paper: Phytochrome Signaling Mechanisms. Jigang Li, et al. Arabidopsis Book. 2011;9:e0148. PMC3268501, F2
Pathway figure: Arabidopsis phytochrome chromophore.(A) The biosynthesis pathway of Arabidopsis phytochrome chromophore
